Organism: Xylella fastidiosa (strain M23)

Sub-pathway: N(2)-acetyl-L-ornithine from L-glutamate
Step 3 of 4: N-acetyl-gamma-glutamyl-phosphate reductase, gene argC (XfasM23_0288), UniProt B2I7K9, EC 1.2.1.38
  N-acetyl-L-glutamate 5-semialdehyde + phosphate + NADP(+) = N-acetyl-L-glutamyl 5-phosphate + NADPH + H(+) [RHEA:21588]
  Location: Cytoplasm
  Evidence for the pathway: by sequence model

Pathway: L-arginine biosynthesis (amino-acid biosynthesis) in Xylella fastidiosa (strain M23).
